EIF2AK3: innate immunity interactions
Curated in InnateDB. Organism: Homo sapiens.

SUZ12 interacts with EIF2AK3 (physical association). anti bait coimmunoprecipitation, epithelial cell, prostate gland, PMID 24457600; affinity chromatography technology, PMID 24457600